L-asparagine biosynthesis in Cronobacter sakazakii (strain ATCC BAA-894) (Enterobacter sakazakii)

Class: Amino-acid biosynthesis

Sub-pathway: L-asparagine from L-aspartate (ammonia route)
Step 1 of 1: Aspartate--ammonia ligase, gene asnA (ESA_04018), UniProt A7MMW6, EC 6.3.1.1
  L-aspartate + NH4(+) + ATP = L-asparagine + AMP + diphosphate + H(+) [RHEA:11372]
  Location: Cytoplasm
  Evidence for the pathway: by sequence model
